Organism: Escherichia coli O157:H7 (strain EC4115 / EHEC)

Sub-pathway: phosphatidate from CDP-diacylglycerol
Step 1 of 1: CDP-diacylglycerol pyrophosphatase, gene cdh (ECH74115_5373), UniProt B5YZ56, EC 3.6.1.26
  a CDP-1,2-diacyl-sn-glycerol + H2O = a 1,2-diacyl-sn-glycero-3-phosphate + CMP + 2 H(+) [RHEA:15221]
  Location: Cell inner membrane; Single-pass membrane protein
  Evidence for the pathway: by sequence model

Pathway: CDP-diacylglycerol degradation (phospholipid metabolism) in Escherichia coli O157:H7 (strain EC4115 / EHEC).
